EC 1.1.1.93: tartrate dehydrogenase (BRENDA)
Synonyms: dehydrogenase, tartrate, mesotartrate dehydrogenase, TDH
KEGG pathways: Butanoate metabolism; Glyoxylate and dicarboxylate metabolism
MetaCyc pathways: D-malate degradation

Protein:
- Cereibacter sphaeroides, Pseudomonas putida, Escherichia coli [Giffhorn 1983, Kohn 1968, Gifforn 1985, Tipton 2000, Tipton 1994, Tipton 1990, Tsukatani 2000, Karsten 2002, Karsten 2006, Malik 2010]
- ATCC 17642; Pseudomonas putida [Harve 1998]
- bifunctional L-tartrate dehydrogenase/D-malate dehydrogenase (decarboxylating), EC 1.1.1.93/EC 1.1.1.83; Cereibacter sphaeroides [Ebbighausen 1984]
- enzyme expressed in Escherichia coli carrying the plasmid pTDH1, which expresses the gene encoding TDH at high levels; Pseudomonas putida [Tipton 1996]
- expression by Escherichia coli; Pseudomonas putida [Beecher 1994, Serfozo 1995]

Reaction and mechanism:
- tartrate + NAD+ = oxaloglycolate + NADH + H+ (A-side dehydrogenase, i.e. the hydride is transferred from the substrate to the pro-R position of C4 of NADH); Pseudomonas putida [Tipton 2000]
- tartrate + NAD+ = oxaloglycolate + NADH + H+ (kinetic mechanism, equilibrium-ordered addition of Mn2+ prior to D-malate or meso-tartrate, overview); Pseudomonas putida [Karsten 2006]
- tartrate + NAD+ = oxaloglycolate + NADH + H+ (lysyl amino group, Lys192 is the base responsible for the water-mediated proton abstraction from the C2 hydroxyl group of the substrate that begins the catalytic reaction, followed by hydride transfer to NAD. The hydroxyl group of Tyr141 functions as a general acid to protonate the enolate intermediate. Each substrate undergoes the initial hydride transfer); Pseudomonas putida [Malik 2010]
- tartrate + NAD+ = oxaloglycolate + NADH + H+ (primarily ordered mechanism); Pseudomonas putida [Tipton 1990]

Natural substrates and products:
- L-(+)-tartrate + NAD+ -> oxaloglycolate + NADH (enzyme production is induced by growth on L-(+)-tartrate as the sole carbon source); Pseudomonas putida [Tipton 2000]

Substrates and products:
- (+)-tartrate + NAD+ -> oxaloglycolate + NADH + H+; Escherichia coli [Karsten 2002]
- (2R,3R)-3-aminomalate + NAD+ <=> ?; Pseudomonas putida [Serfozo 1995]
- (2R,3R)-3-bromomalate + NAD+ -> 3-bromopyruvate + NADH + CO2; Pseudomonas putida [Serfozo 1995]
- (2R,3R)-3-chloromalate + NAD+ -> 3-chloropyruvate + NADH + CO2; Pseudomonas putida [Serfozo 1995]
- (2R,3R)-3-fluoromalate + NAD+ -> 3-fluoropyruvate + NADH + CO2; Pseudomonas putida [Serfozo 1995]
- (2R,3R)-3-iodomalate + NAD+ -> 3-iodopyruvate + NADH + CO2; Pseudomonas putida [Serfozo 1995, Tipton 1996]
- (2R,3R)-3-methyltartrate + NAD+ -> ? + NADH + CO2; Pseudomonas putida [Serfozo 1995]
- (2R,3S)-3-aminomalate + NAD+ -> 3-aminopyruvate + NADH + CO2; Pseudomonas putida [Serfozo 1995]
- (2R,3S)-3-bromomalate + NAD+ -> 3-bromopyruvate + NADH + CO2; Pseudomonas putida [Serfozo 1995]
- (2R,3S)-3-chloromalate + NAD+ -> 3-chloropyruvate + NADH + CO2; Pseudomonas putida [Serfozo 1995]
- (2R,3S)-3-fluoromalate + NAD+ -> 3-fluoropyruvate + NADH + CO2; Pseudomonas putida [Serfozo 1995]
- (2R,3S)-3-iodomalate + NAD+ -> 3-iodopyruvate + NADH + CO2; Pseudomonas putida [Serfozo 1995]
- (2R,3S)-3-methyltartrate + NAD+ -> ? + NADH + CO2; Pseudomonas putida [Serfozo 1995]
- D-malate + NAD+ -> pyruvate + CO2 + NADH; Pseudomonas putida [Serfozo 1995, Tipton 1996]
- D-malate + NAD+ -> pyruvate + CO2 + NADH (product: D-malate is oxidized to oxaloacetate, which remains bound to the enzyme and undergoes decarboxylation to yield pyruvate); Pseudomonas putida [Tipton 2000]
- D-malate + NAD+ -> pyruvate + CO2 + NADH + H+; Pseudomonas putida [Karsten 2006, Malik 2010]
- D-malate + NAD+ -> pyruvate + CO2 + NADH + H+ (stepwise oxidative decarboxylation, a oxalacetate intermediate is formed); Escherichia coli [Karsten 2002]
- D-malate + NAD+ <=> pyruvate + CO2 + NADH + H+; Cereibacter sphaeroides, Cereibacter sphaeroides Y [Giffhorn 1983]
- D-malate + thio-NAD+ -> pyruvate + CO2 + thio-NADH + H+; Escherichia coli [Karsten 2002]
- dihydroxyfumarate + NAD+ <=> ?; Pseudomonas putida [Kohn 1968]
- isopropylmalate + NAD+ -> ?; Pseudomonas putida [Tipton 2000, Tipton 1994]
- L-tartrate + NAD+ -> oxaloglycolate + NADH + H+; Cereibacter sphaeroides, Pseudomonas putida, Escherichia coli [Ebbighausen 1984, Beecher 1994, Serfozo 1995, Gifforn 1985, Harve 1998, Tipton 1996, Tipton 1994, Tipton 1990, Tsukatani 2000]
- L-tartrate + NAD+ -> oxaloglycolate + NADH + H+ (oxidation occurs at 2R position; product: 3R-oxaloglycolate); Pseudomonas putida [Tipton 2000]
- L-tartrate + NAD+ -> oxaloglycolate + NADH + H+ (product: dihydroxyfumarate is in tautomeric equilibrium with oxaloglycolate); Cereibacter sphaeroides, Cereibacter sphaeroides Y [Giffhorn 1983]
- L-tartrate + NAD+ <=> oxaloglycolate + NADH + H+; Pseudomonas putida [Kohn 1968]
- meso-tartrate + NAD+ -> oxaloglycolate + NADH + H+; Pseudomonas putida [Serfozo 1995]
- meso-tartrate + NAD+ -> oxaloglycolate + NADH + H+ (oxidation occurs at 2R oposition; product: meso-tartrate is oxidized to 3S-oxaloglycolate, followed by decarboxylation to hydroxypyruvate); Pseudomonas putida [Tipton 2000]
- meso-tartrate + NAD+ -> oxaloglycolate + NADH + H+ (random substrate binding); Pseudomonas putida [Karsten 2006]
- meso-tartrate + NAD+ <=> oxaloglycolate + NADH + H+; Pseudomonas putida [Kohn 1968]
- oxaloglycolate + NADH <=> tartrate + NAD+; Pseudomonas putida [Kohn 1968]

Cofactors:
- NAD+; Escherichia coli [Tsukatani 2000, Karsten 2002]
- NAD+ (binding stoichiometry, random binding); Pseudomonas putida [Karsten 2006]
- NAD+ (cofactor); Cereibacter sphaeroides, Pseudomonas putida [Ebbighausen 1984, Beecher 1994, Serfozo 1995, Giffhorn 1983, Kohn 1968, Gifforn 1985, Tipton 2000, Harve 1998, Tipton 1996, Tipton 1994, Tipton 1990]
- NADH (cofactor); Pseudomonas putida [Kohn 1968]
- thio-NAD+; Escherichia coli [Karsten 2002]

Metals and ions:
- the reaction requires a divalent metal ion for activity; Escherichia coli [Karsten 2002]
- Co2+ (1 mM, 30% of the activation with 0.4 mM MnCl2); Cereibacter sphaeroides [Giffhorn 1983]
- K+ (50 mM K2SO4, 56% of the activation with 50 mM KCl); Cereibacter sphaeroides [Giffhorn 1983]
- K+ (50 mM KCl, 63% of the activation with 50 mM NH4Cl); Cereibacter sphaeroides [Giffhorn 1983]
- K+ (monovalent cation required, maximal activity with K+ and Rb+); Pseudomonas putida [Tipton 2000]
- K+ (required for binding of meso-tartrate); Pseudomonas putida [Karsten 2006]
- Mg2+ (5 mM, 59% of the activation with 0.4 mM MnCl2); Cereibacter sphaeroides [Giffhorn 1983]
- Mg2+ (activates); Pseudomonas putida [Tipton 1990]
- Mg2+ (optimal concentration: 50 mM); Escherichia coli [Tsukatani 2000]
- Mg2+ (required); Escherichia coli [Tsukatani 2000]
- Mg2+ (supports catalytic activity); Pseudomonas putida [Tipton 2000]
- Mn2+ (Km: 0.016 mM, reaction with L-malate or D-malate); Cereibacter sphaeroides [Giffhorn 1983]
- Mn2+ (activates); Pseudomonas putida [Tipton 1990]
- Mn2+ (monovalent and divalent cations are essential for optimal activity. At saturating concentrations of 0.4 mM MnCl2 ammonium sulfate stimulates optimally over a broad concentration range, from 40 mM to 100 mM); Cereibacter sphaeroides [Giffhorn 1983]
- Mn2+ (required); Pseudomonas putida [Kohn 1968, Tipton 2000]
- Mn2+ (required for binding of meso-tartrate); Pseudomonas putida [Karsten 2006]
- Mn2+ (supports catalytic activity); Pseudomonas putida [Tipton 2000]
- NaCl (50 mM KCl, 19% of the activation with 50 mM NH4Cl); Cereibacter sphaeroides [Giffhorn 1983]
- Rb+ (monovalent cation required, maximal activity with K+ and Rb+); Pseudomonas putida [Tipton 2000]
- Zn2+ (0.1 mM, 14% of the activation with 0.4 mM MnCl2); Cereibacter sphaeroides [Giffhorn 1983]

Activators (+):
- NH4+ (monovalent and divalent cations are essential for optimal activity. At saturating concentrations of 0.4 mM MnCl2 ammonium sulfate stimulates optimally over a broad concentration range, from 40 mM to 100 mM); Cereibacter sphaeroides [Giffhorn 1983]
- NH4+ (required); Pseudomonas putida [Tipton 2000]

Inhibitors (-):
- ATP; Cereibacter sphaeroides [Giffhorn 1983]
- D-malate (competitive versus L-tartrate and meso-tartate); Pseudomonas putida [Tipton 2000]
- Dihydroxyfumarate; Cereibacter sphaeroides [Giffhorn 1983]
- L-Tartrate (competitive versus meso-tartrate and D-malate); Pseudomonas putida [Tipton 2000]
- meso-tartrate (competitive); Cereibacter sphaeroides [Giffhorn 1983]
- meso-tartrate (competitive versus L-tartrate and D-malate); Pseudomonas putida [Tipton 2000]
- NADH (competitive versus NAD+); Pseudomonas putida [Tipton 1990]
- oxalate (forms a stable complex with Mn-tartrate dehydrogenase-NADH complexes); Pseudomonas putida [Beecher 1994]
- oxaloacetate (competitive); Cereibacter sphaeroides [Giffhorn 1983]
- Tartronate (inhibition of oxidative decarboxylation of D-malate); Pseudomonas putida [Tipton 1996]

KM:
- thermodynamics, isothermal titration calorimetry study, kinetic mechanism, overview; Pseudomonas putida [Karsten 2006]
- 0.011 mM for (2R,3S)-3-bromomalate; Pseudomonas putida [Serfozo 1995]
- 0.012 mM for (2R,3S)-3-chloromalate; Pseudomonas putida [Serfozo 1995]
- 0.014 mM for beta-isopropylmalate; Pseudomonas putida [Tipton 1994]
- 0.014 mM for isopropylmalate; Pseudomonas putida [Tipton 2000]
- 0.019 mM for (2R,3S)-3-fluoromalate; Pseudomonas putida [Serfozo 1995]
- 0.024 mM for (2R,3R)-3-iodomalate; Pseudomonas putida [Tipton 1996]
- 0.025 mM for NAD+ (wild-type, pH 7.5, temperature not specified in the publication); Pseudomonas putida [Malik 2010]
- 0.026 mM for (2R,3S)-3-aminomalate; Pseudomonas putida [Serfozo 1995]
- 0.027 mM for (2R,3R)-3-iodomalate; Pseudomonas putida [Serfozo 1995]
- 0.05 mM for D-malate; Pseudomonas putida [Serfozo 1995, Tipton 2000]
- 0.06 mM for (2R,3R)-3-methyltartrate; Pseudomonas putida [Serfozo 1995]
- 0.06 mM for D-malate; Pseudomonas putida [Tipton 1994]
- 0.06 mM for meso-tartrate; Pseudomonas putida [Serfozo 1995, Tipton 2000]
- 0.07 mM for (2R,3R)-3-methyltartrate; Pseudomonas putida [Serfozo 1995]
- 0.079 mM for D-malate (wild-type, pH 7.5, temperature not specified in the publication); Pseudomonas putida [Malik 2010]
- 0.09 mM for NAD+; Pseudomonas putida [Kohn 1968]
- 0.093 mM for D-malate (mutant R108Q, pH 7.5, temperature not specified in the publication); Pseudomonas putida [Malik 2010]
- 0.096 mM for NAD+ (mutant R98Q, pH 7.5, temperature not specified in the publication); Pseudomonas putida [Malik 2010]
- 0.098 mM for D-malate (mutant R98Q, pH 7.5, temperature not specified in the publication); Pseudomonas putida [Malik 2010]
- 0.13 mM for NAD+ (reaction with D-malate); Cereibacter sphaeroides [Giffhorn 1983]
- 0.135 mM for NAD+ (mutant R108Q, pH 7.5, temperature not specified in the publication); Pseudomonas putida [Malik 2010]
- 0.17 mM for D-malate; Cereibacter sphaeroides [Giffhorn 1983]
- 0.18 mM for D-malate (mutant R108L, pH 7.5, temperature not specified in the publication); Pseudomonas putida [Malik 2010]
- 0.22 mM for (2R,3R)-3-bromomalate; Pseudomonas putida [Serfozo 1995]
- 0.24 mM for NAD+ (mutant R108L, pH 7.5, temperature not specified in the publication); Pseudomonas putida [Malik 2010]
- 0.27 mM for (2R,3R)-3-chloromalate; Pseudomonas putida [Serfozo 1995]
- 0.28 mM for NAD+ (reaction with (+ L-(+)-tartrate)); Cereibacter sphaeroides [Giffhorn 1983]
- 0.58 mM for (2R,3R)-3-aminomalate; Pseudomonas putida [Serfozo 1995]
- 0.67 mM for (2R,3R)-3-fluoromalate; Pseudomonas putida [Serfozo 1995]
- 0.83 mM for meso-tartrate; Pseudomonas putida [Kohn 1968]
- 1 mM for L-Tartrate; Pseudomonas putida [Serfozo 1995, Tipton 2000, Tipton 1994]
- 1.4 mM for NADH (in presence of 1.5 mM dihydroxyfumarate); Pseudomonas putida [Kohn 1968]
- 11 mM for Dihydroxyfumarate (in presence of 0.19 mM NADH); Pseudomonas putida [Kohn 1968]
- 2.3 mM for L-Tartrate; Cereibacter sphaeroides [Giffhorn 1983]
- 55 mM for L-Tartrate; Pseudomonas putida [Kohn 1968]

kcat:
- D-malate oxidation is largely limited by the rate of decarboxylation of the intermediate oxaloacetate which occurs at 660 per min. Hydride transfer from D-malate to NAD+ occurs with a rate constant of 1800 per min; Pseudomonas putida [Tipton 1996]
- 0.015 s-1 for NAD+ (mutant D225A, pH 7.5, temperature not specified in the publication); Pseudomonas putida [Malik 2010]
- 0.06 s-1 for NAD+ (mutant R108Q, pH 7.5, temperature not specified in the publication); Pseudomonas putida [Malik 2010]
- 0.087 s-1 for NAD+ (mutant R108L, pH 7.5, temperature not specified in the publication); Pseudomonas putida [Malik 2010]
- 0.088 s-1 for NAD+ (mutant D250A, pH 7.5, temperature not specified in the publication); Pseudomonas putida [Malik 2010]
- 0.167 s-1 for isopropylmalate; Pseudomonas putida [Tipton 1994]
- 0.175 s-1 for NAD+ (mutant R98Q, pH 7.5, temperature not specified in the publication); Pseudomonas putida [Malik 2010]
- 0.2 s-1 for isopropylmalate; Pseudomonas putida [Tipton 2000]
- 0.417 s-1 for L-Tartrate; Pseudomonas putida [Tipton 1994]
- 0.483 s-1 for L-Tartrate; Pseudomonas putida [Tipton 2000]
- 0.617 s-1 for meso-tartrate; Pseudomonas putida [Tipton 2000]
- 13.3 s-1 for D-malate; Pseudomonas putida [Tipton 1994]
- 19.7 s-1 for D-malate; Pseudomonas putida [Tipton 2000]
- 6.5 s-1 for NAD+ (wild-type, pH 7.5, temperature not specified in the publication); Pseudomonas putida [Malik 2010]

kcat/KM:
- 0.36 mM-1 s-1 for NAD+ (mutant R108L, pH 7.5, temperature not specified in the publication); Pseudomonas putida [Malik 2010]
- 0.48 mM-1 s-1 for D-malate (mutant R108L, pH 7.5, temperature not specified in the publication); Pseudomonas putida [Malik 2010]
- 1.8 mM-1 s-1 for D-malate (mutant R98Q, pH 7.5, temperature not specified in the publication); Pseudomonas putida [Malik 2010]
- 1.8 mM-1 s-1 for NAD+ (mutant R98Q, pH 7.5, temperature not specified in the publication); Pseudomonas putida [Malik 2010]
- 260 mM-1 s-1 for NAD+ (wild-type, pH 7.5, temperature not specified in the publication); Pseudomonas putida [Malik 2010]
- 4.3 mM-1 s-1 for NAD+ (mutant R108Q, pH 7.5, temperature not specified in the publication); Pseudomonas putida [Malik 2010]
- 6.2 mM-1 s-1 for D-malate (mutant R108Q, pH 7.5, temperature not specified in the publication); Pseudomonas putida [Malik 2010]
- 82 mM-1 s-1 for D-malate (wild-type, pH 7.5, temperature not specified in the publication); Pseudomonas putida [Malik 2010]

Specific activity:
- 0.0582 µmol/min/mg; Pseudomonas putida [Tipton 1990]
- 0.71 µmol/min/mg; Pseudomonas putida [Kohn 1968]
- 1.88 µmol/min/mg; Cereibacter sphaeroides [Ebbighausen 1984, Giffhorn 1983]

Localisation:
- intracellular; Pseudomonas putida [Harve 1998]

Variants:
- D225A (mutation in metal ion-binding ligand, 20fold decrease in metal ion-binding affinity and a two-orders-of-magnitude decrease in catalysis); Pseudomonas putida [Malik 2010]
- D250A (mutation in metal ion-binding ligand, 10fold decrease in metal ion-binding affinity and a two-orders-of-magnitude decrease in catalysis); Pseudomonas putida [Malik 2010]
- R108L (1.3% of wild-type catalytic rate); Pseudomonas putida [Malik 2010]
- R108Q (8.7% of wild-type catalytic rate); Pseudomonas putida [Malik 2010]
- R98L (mutant is not expressed in stable form); Pseudomonas putida [Malik 2010]
- R98Q (2.6% of wild-type catalytic rate); Pseudomonas putida [Malik 2010]

Subunits:
- x * 40636, calculation from nucleotide sequence; Pseudomonas putida [Tipton 1994]
- dimer; Pseudomonas putida [Karsten 2006]
- dimer (2 * 38000, SDS-PAGE); Pseudomonas putida [Tipton 1990]
- tetramer (4 * 36800, sedimentation study after dialysis with guanidine-mercaptoethanol solution); Pseudomonas putida [Kohn 1968]
- tetramer (4 * 38500, SDS-PAGE); Cereibacter sphaeroides [Giffhorn 1983]

Molecular weight:
- 145000 Da (diffusion and sedimentation data); Pseudomonas putida [Kohn 1968]
- 158000 Da (gel filtration); Cereibacter sphaeroides [Giffhorn 1983]
- 162000 Da (ultracentrifugation); Cereibacter sphaeroides [Giffhorn 1983]
- 36800 Da (4 * 36800, sedimentation study after dialysis with guanidine-mercaptoethanol solution); Pseudomonas putida [Kohn 1968]
- 38000 Da (2 * 38000, SDS-PAGE); Pseudomonas putida [Tipton 1990]
- 38500 Da (4 * 38500, SDS-PAGE); Cereibacter sphaeroides [Giffhorn 1983]
- 40636 Da (x * 40636, calculation from nucleotide sequence); Pseudomonas putida [Tipton 1994]
- 77000 Da (gel filtration); Pseudomonas putida [Tipton 1990]

pH optimum:
- 7 (dihydroxyfumarate + NADH); Pseudomonas putida [Kohn 1968]
- 8 (assay at); Pseudomonas putida [Karsten 2006]
- 8.4-9 (bifunctional L-(+)-tartrate dehydrogenase/D-(+)-malate dehydrogenase (decarboxylating) EC 1.1.1.93/EC 1.1.1.83); Cereibacter sphaeroides [Giffhorn 1983]
- 8.5 (meso-tartrate + NAD+); Pseudomonas putida [Kohn 1968]
- 9.5; Escherichia coli [Tsukatani 2000]

pH range:
- discussion of the pH-rate profile of the reaction with D-malate or (+)-tartrate, the pH dependence of the pyruvate/malate ratio is studied; Escherichia coli [Karsten 2002]
- 6-7.8 (pH 6: about 40% of activity maximum, pH 7.8: about 80% of activity maximum, dihydroxyfumarate + NADH); Pseudomonas putida [Kohn 1968]
- 7-10.6 (at pH 7.0 and pH 10.6: 50% of activity maximum); Cereibacter sphaeroides [Giffhorn 1983]
- 7-9 (at pH 7 and pH 9: about 50% of activity maximum, mesotartrate + NAD+); Pseudomonas putida [Kohn 1968]

Temperature optimum:
- 25 °C (assay at); Pseudomonas putida [Karsten 2006]
- 50 °C; Cereibacter sphaeroides [Giffhorn 1983]

Thermal stability:
- 30 °C (pH 7.0, 30 h: 50% loss of activity. pH 8.5, stable for 4 h); Cereibacter sphaeroides [Giffhorn 1983]

Stability:
- repeated freezing and thawing of purified enzyme, 10-40% loss of activity; Cereibacter sphaeroides [Giffhorn 1983]
- the enzyme reactor is stored at 5°C in 0.1 M phosphate buffer, pH 8.0, 10 mM dithiothreitol, when not in use, 40% loss of activity after 1 week, then activity maintains a constant value for 1 month; Escherichia coli [Tsukatani 2000]

Storage:
- -20°C, months, partially purified enzyme; Cereibacter sphaeroides [Giffhorn 1983]
- 4°C, in 10% glycerol, stable for several months; Pseudomonas putida [Tipton 1990]

Crystal structure:
- in complex with the intermediate analog oxalate, Mg2+ and NADH, to 2.0 A resolution; Pseudomonas putida [Malik 2010]

Cloning:
- expression in Escherichia coli; Pseudomonas putida [Tipton 1994, Malik 2010]

Purification:
- bifunctional L-(+)-tartrate dehydrogenase/D-(+)-malate dehydrogenase (decarboxylating), EC 1.1.1.93/EC 1.1.1.83; Cereibacter sphaeroides [Giffhorn 1983]
- methods that minimize the enzyme losses while achieving the target of removing the nucleic acids and undesirable enzymes, methods of precipitation of nucleic acids from the homogenates; Pseudomonas putida [Harve 1998]
- recombinant enzyme; Pseudomonas putida [Malik 2010]

Application:
- analysis (determination of L-(+)-tartrate in wines and juices); Cereibacter sphaeroides [Gifforn 1985]
- analysis (quantification of L-tartrate in wine by a stopped-flow injection system with an immobilized enzyme reactor and fluorescence detection, the enzyme is immobilized on aminopropyl-controlled pore glass beads with glutaraldehyde); Escherichia coli [Tsukatani 2000]

Names used:
- TDH; Pseudomonas putida [Karsten 2006]

References:
[Ebbighausen 1984] Ebbighausen, H.; Giffhorn, F. A novel mechanism involved in the metabolism of the tartaric acid stereoisomers in Rhodopseudomonas sphaeroides: enzymatic conversion of meso-tartaric acid to D(-)-glyceric acid and CO2 (1984), Arch. Microbiol., 138, 338-344.
[Beecher 1994] Beecher, B.S.; Koder, R.L.; Tipton, P.A. Tartrate dehydrogenase-oxalate complexes: formation of a stable analog of a reaction intermediate complex (1994), Arch. Biochem. Biophys., 315, 255-261.
[Serfozo 1995] Serfozo, P.; Tipton, P.A. Substrate determinants of the course of tartrate dehydrogenase-catalyzed reactions (1995), Biochemistry, 34, 7517-7524.
[Giffhorn 1983] Giffhorn, F.; Kuhn, A. Purification and characterization of a bifunctional L-(+)-tartrate dehydrogenase-D-(+)-malate dehydrogenase (decarboxylating) from Rhodopseudomonas sphaeroides Y (1983), J. Bacteriol., 155, 281-290.
[Kohn 1968] Kohn, L.D.; Packman, P.M.; Allen, R.H.; Jakoby, W.B. Tartaric acid metabolism. V. Crystalline tartrate dehydrogenase (1968), J. Biol. Chem., 243, 2479-2485.
[Gifforn 1985] Gifforn, F.; Beutler, H.O. L-(+)-Tartrate (1985), Methods Enzym. Anal. , 3rd Ed. (Bergmeyer, H. U. , ed. ), 7, 78-85.
[Tipton 2000] Tipton, P.A. Tartrate dehydrogenase, an enzyme with multiple catalytic activities (2000), Protein Pept. Lett., 7, 323-332.
[Harve 1998] Harve, R.; Bajpai, R.K. Production and purification of tartrate dehydrogenase: role of aqueous two-phase extraction (1998), Appl. Biochem. Biotechnol., 70-72, 677-686.
[Tipton 1996] Tipton, P.A. Transient-state kinetic analysis of the oxidative decarboxylation of D-malate catalyzed by tartrate dehydrogenase (1996), Biochemistry, 35, 3108-3114.
[Tipton 1994] Tipton, P.A.; Beecher, B.S. Tartrate dehydrogenase, a new member of the family of metal-dependent decarboxylating R-hydroxyacid dehydrogenases (1994), Arch. Biochem. Biophys., 313, 15-21.
[Tipton 1990] Tipton, P.A.; Peisach, J. Characterization of the multiple catalytic activities of tartrate dehdrogenase (1990), Biochemistry, 29, 1749-1756.
[Tsukatani 2000] Tsukatani, T.; Matsumoto, K. Quantification of L-tartrate in wine by stopped-flow injection analysis using immobilized D-malate dehydrogenase and fluorescence detection (2000), Anal. Sci., 16, 265-268.
[Karsten 2002] Karsten, W.E.; Tipton, P.A.; Cook, P.F. Tartrate dehydrogenase catalyzes the stepwise oxidative decarboxylation of D-malate with both NAD and thio-NAD (2002), Biochemistry, 41, 12193-12199.
[Karsten 2006] Karsten, W.E.; Cook, P.F. An isothermal titration calorimetry study of the binding of substrates and ligands to the tartrate dehydrogenase from Pseudomonas putida reveals half-of-the-sites reactivity (2006), Biochemistry, 45, 9000-9006.
[Malik 2010] Malik, R.; Viola, R.E. Structural characterization of tartrate dehydrogenase: a versatile enzyme catalyzing multiple reactions (2010), Acta Crystallogr. Sect. D, 66, 673-684.